MNXR146257: Retinol dehydrogenase (13-cis,NADH)

Reaction: NADH + 13-cis-retinal + H(+) = 13-cis-retinol + NAD(+)
Mass and charge balanced.
Compounds:
- NADH (MNXM10; chebi:57945), C21H27N7O14P2, charge -2, SMILES NC(=O)C1=CN([C@@H]2O[C@H](COP(=O)([O-])OP(=O)([O-])OC[C@H]3O[C@@H](N4C=NC5=C4N=CN=C5N)[C@H](O)[C@@H]3O)[C@@H](O)[C@H]2O)C=CC1
- 13-cis-retinal (MNXM1364168; chebi:45487), C20H28O, charge 0, SMILES CC1=C(/C=C/C(C)=C/C=C/C(C)=C\C=O)C(C)(C)CCC1
- H(+) (MNXM1; mnx:PROTON), H, charge 1, SMILES [H+]
- 13-cis-retinol (MNXM1363774; chebi:45479), C20H30O, charge 0, SMILES CC1=C(/C=C/C(C)=C/C=C/C(C)=C\CO)C(C)(C)CCC1
- NAD(+) (MNXM8; chebi:57540), C21H26N7O14P2, charge -1, SMILES NC(=O)C1=CC=C[N+]([C@@H]2O[C@H](COP(=O)([O-])OP(=O)([O-])OC[C@H]3O[C@@H](N4C=NC5=C4N=CN=C5N)[C@H](O)[C@@H]3O)[C@@H](O)[C@H]2O)=C1
EC numbers: 1.1.1; 1.1.1.-; 1.1.1.1 (alcohol dehydrogenase)

The same reaction in each source database:
- BiGG RDH4 (Retinol dehydrogenase (13-cis,NADH)): H+ + Nicotinamide adenine dinucleotide - reduced + Cis-13-retinal = Nicotinamide adenine dinucleotide + Cis-13-retinol
- MetaCyc RXN-12577: 13-cis-retinol + NAD+ => 13-cis-retinal + NADH + H+
- Rhea 42056: 13-cis-retinol + NAD(+) = 13-cis-retinal + NADH + H(+)
- SABIO-RK 8022: NAD+ + 13-cis-Retinol = NADH + H+ + 13-cis-Retinal
- ModelSEED rxn23014 (13-cis-retinol dehydrogenase; RXN-12577.c): NAD + 13-cis-Retinol = NADH + H+ + (2Z,4E,6E,8E)-3,7-dimethyl-9-(2,6,6-trimethylcyclohex-1-en-1-yl)nona-2,4,6,8-tetraenal
- VMH RDH4: Nicotinamide adenine dinucleotide + 13-cis-retinol => h + Nicotinamide adenine dinucleotide - reduced + 13-cis-retinal
